Salicylate biosynthesis

Organism: Oryza sativa
Source: Plant Reactome R-OSA-1119261; GO: salicylic acid biosynthetic process (GO:0009697)

Parent pathway: Secondary metabolism

Salicylate biosynthesis: Salicylate is common throughout the plant kingdom and is a critical regulator of induced plant resistance to pathogens. Pathogen induced SA is mainly synthesized in the chloroplasts via the isochorismate pathway, separately a to a lesser extent a pathway utilizing phenylalanine as an initial substrate may also exist within the plant cytosol.
Developed by Gramene.org
References, PMID: 25515696, 25538725, 22303280

Steps, following the curated links (steps without a link are placed after those that make their inputs):

1. Phenylalanine ammonia-lyase
L-phenylalanine is converted into trans-cinnamate by enzymatic activity of phenyl ammonia-lyase.
L-Phe -> NH3 + trans-cinnamate
Takes place in: cytosol
Catalysed by: phenylalanine ammonia-lyase, phenylalanine ammonia-lyase activity (EC 4.3.1.24)
Where:
  L-Phe = L-phenylalanine zwitterion
  trans-cinnamate = trans-cinnamic acid
  phenylalanine ammonia-lyase = any of phenylalanine ammonia-lyase (LOC_OS04G43760.1) (Os04g0518100), phenylalanine ammonia-lyase (LOC_OS02G41680.1) (ZB8), phenylalanine ammonia-lyase (LOC_OS02G41670.1), phenylalanine ammonia-lyase (LOC_OS04G43800.1) (Os04g0518400), phenylalanine ammonia-lyase (LOC_OS02G41630.1) (PAL), phenylalanine ammonia-lyase (LOC_OS02G41650.1) (Os02g0626400), phenylalanine ammonia-lyase (LOC_OS12G33610.1), phenylalanine ammonia-lyase (LOC_OS05G35290.1), phenylalanine ammonia-lyase (LOC_OS11G48110.1) (Os11g0708900)
Follows, from another pathway: aromatic amino acid transferase (in Phenylalanine biosynthesis I)
Followed by: step 2
Leads on, in another pathway, to: Trans-cinnamate 4-monooxygenase (in Suberin biosynthesis)

2. trans-cinnamate+coenzyme A->(E)-cinnamoyl-CoA+H2O
Trans-cinnamate is converted into (E)-cinnamoyl-CoA by enzymatic activity of an unknown gene product.
trans-cinnamate + CoA-SH -> (E)-cinnamoyl-CoA + H2O
Takes place in: cytosol
Where:
  CoA-SH = coenzyme A(4-)
Followed by: step 3

3. (E)-cinnamoyl-CoA+H2O->hydroxycinnamoyl-CoA
(E)-cinnamoyl-CoA + H2O -> hydroxycinnamoyl-CoA
Takes place in: cytosol
Followed by: step 4

4. hydroxycinnamoyl-CoA+NADP+->oxocinnamoyl-CoA+NADPH
hydroxycinnamoyl-CoA + NADP+ -> oxocinnamoyl-CoA + NADPH
Takes place in: cytosol
Followed by: step 5

5. oxocinnamoyl-CoA+coenzyme A->benzoyl-CoA+acetyl-CoA
oxocinnamoyl-CoA + CoA-SH -> benzoyl-CoA + Ac-CoA
Takes place in: cytosol
Where:
  Ac-CoA = acetyl-CoA(4-)
Followed by: step 8, step 6

6. benzoyl-CoA+H2O->benzoate+coenzyme A
benzoyl-CoA + H2O -> benzoate + CoA-SH
Takes place in: cytosol
Where:
  benzoate = benzoic acid
Followed by: step 7

7. benzoate+NADPH+O2->salicylate+NADP++H2O
Benzoate is converted into salicylate by enzymatic activity of an unknown gene product.
benzoate + NADPH + O2 -> ST + NADP+ + H2O
Takes place in: cytosol
Where:
  ST = salicylate

8. benzoyl-CoA->salicyloyl-CoA
benzoyl-CoA -> salicyloyl-CoA
Takes place in: cytosol
Followed by: step 9

9. salicyloyl-CoA+H2O->salicylate+coenzyme A
salicyloyl-CoA + H2O -> ST + CoA-SH
Takes place in: cytosol

10. isochorismate synthase, plastid stroma
Chorismate is converted into isochorismate by enzymatic activity of isochorismate synthase.
CRSM -> isochorismate
Takes place in: plastid stroma
Catalysed by: ICS1 (Os09g0361500), isochorismate synthase activity (EC 5.4.4.2)
Where:
  CRSM = chorismic acid
  isochorismate = isochorismic acid
Followed by: step 11

11. isochorismate->salicylate+pyruvate
isochorismate -> salicylate + PYR
Takes place in: plastid stroma
Where:
  PYR = pyruvate

12. salicylate [plastid stroma]->salicylate [cytosol]
SA is transported to the cytosol with aid of the MATE-transporter EDS5 (whether EDS5 is transported to cytosol is not known)
salicylate [plastid stroma] -> ST [cytosol]
Catalysed by: EDS5 [plastid envelope], transporter activity (EC 7)
Where:
  EDS5 = any of EDS5 (LOC_Os02g02980), EDS5 (LOC_Os03g11734) (Os03g0216700), EDS5 (LOC_Os12g01580)

Genes (13): LOC_OS02G41670, LOC_OS05G35290, LOC_Os02g02980, LOC_Os12g01580, LOC_Os12g33610, Os02g0626400, Os03g0216700, Os04g0518100, Os04g0518400, Os09g0361500, Os11g0708900, PAL, ZB8